microRNA: hsa-miR-8085
Species: Homo sapiens
Database: miRTarBase
Content: experimentally tested microRNA to target interactions; genes are those of the organism named

Weak evidence from HITS-CLIP, PMID 19536157 (6):
- ATF7IP (activating transcription factor 7 interacting protein)
- SRCIN1 (SRC kinase signaling inhibitor 1)
- TBC1D10B (TBC1 domain family member 10B)
- AJAP1 (adherens junctions associated protein 1)
- TAOK1 (TAO kinase 1)
- ZNF101 (zinc finger protein 101)

Weak evidence from HITS-CLIP, PMID 21572407 (1):
SDK2

Weak evidence from HITS-CLIP, PMID 23313552 (10):
- ATP6AP1 (ATPase H+ transporting accessory protein 1)
- CAPZB (capping actin protein of muscle Z-line subunit beta)
- COX6A1 (cytochrome c oxidase subunit 6A1)
- COX6A1P2 (COX6A1 pseudogene 2)
- GPR137C (G protein-coupled receptor 137C)
- MIER3 (MIER family member 3)
- SGSM2 (small G protein signaling modulator 2)
- SOD2 (superoxide dismutase 2)
- STK38 (serine/threonine kinase 38)
- USP9Y (ubiquitin specific peptidase 9 Y-linked)

Weak evidence from HITS-CLIP, PMID 23824327 (18):
AQR, AR, CCNF, DNAJC10, FOSL2, H2BC15, MORN4, MRO, NHLRC2, PCNP, QRSL1, RBBP4, RNF152, SAMD9L, SCUBE3, TOR1AIP2, ZNF264, ZSCAN29

Weak evidence from HITS-CLIP, PMID 24906430 (1):
- BTBD9 (BTB domain containing 9)

Weak evidence from HITS-CLIP, PMID 27418678 (6):
- SOX6 (SRY-box transcription factor 6)
- ABCB7 (ATP binding cassette subfamily B member 7)
- ZNF774 (zinc finger protein 774)
- LNPEP (leucyl and cystinyl aminopeptidase)
- NKAIN1 (sodium/potassium transporting ATPase interacting 1)
- YY1 (YY1 transcription factor)

Weak evidence from HITS-CLIP, PMID 28735896 (1):
FURIN

Weak evidence from PAR-CLIP, PMID 20371350 (14):
FMNL3 TRIB1 CPNE2 GOSR1 TMEM109 PPFIA4 LPCAT3 RUNX3 ZNF277 EIF5AL1 TRIM29 EPM2AIP1 SAMD14 KRT80

Weak evidence from PAR-CLIP, PMID 21572407 (9):
- BTF3L4 (basic transcription factor 3 like 4)
- C19orf47 (chromosome 19 open reading frame 47)
- DDX3Y (DEAD-box helicase 3 Y-linked)
- HYCC1 (hyccin PI4KA lipid kinase complex subunit 1)
- LETM1 (leucine zipper and EF-hand containing transmembrane protein 1)
- SPTLC2 (serine palmitoyltransferase long chain base subunit 2)
- TRIM4 (tripartite motif containing 4)
- TXLNG (taxilin gamma)
- ZKSCAN8 (zinc finger with KRAB and SCAN domains 8)

Weak evidence from PAR-CLIP, PMID 22012620 (9):
ANTXR2 BUB1 COA5 CRIPTO3 FANCC MRPL17 SRD5A1 TFAM TMPRSS12

Weak evidence from PAR-CLIP, PMID 22100165 (5):
- RGS6 (regulator of G protein signaling 6)
- DLAT (dihydrolipoamide S-acetyltransferase)
- KLF7 (KLF transcription factor 7)
- RAB6B (RAB6B, member RAS oncogene family)
- CDH6 (cadherin 6)

Weak evidence from PAR-CLIP, PMID 22291592 (2):
ADAMTS14, CHRNB2

Weak evidence from PAR-CLIP, PMID 23446348 (15):
- ADAMTS4 (ADAM metallopeptidase with thrombospondin type 1 motif 4)
- CCNB1IP1 (cyclin B1 interacting protein 1)
- CDC14B (cell division cycle 14B)
- FAM168A (family with sequence similarity 168 member A)
- FTO (FTO alpha-ketoglutarate dependent dioxygenase)
- GHITM (growth hormone inducible transmembrane protein)
- GLUL (glutamate-ammonia ligase)
- KIF6 (kinesin family member 6)
- MAPK1IP1L (mitogen-activated protein kinase 1 interacting protein 1 like)
- MCM7 (minichromosome maintenance complex component 7)
- MED28 (mediator complex subunit 28)
- SF3B3 (splicing factor 3b subunit 3)
- TRAM2 (translocation associated membrane protein 2)
- XIAP (X-linked inhibitor of apoptosis)
- ZNF703 (zinc finger protein 703)

Weak evidence from PAR-CLIP, PMID 23592263 (165):
ABCC5, ACTR3B, AFF2, AGO2, AMD1, AMOTL2, ANKRD45, AQP2, ARC, ARHGAP31, ARHGEF2, ARHGEF6, ARIH1, ASPH, ASTN2, ATAD5, ATP2A3, B4GALT5, BARHL1, BNC2, BTG2, C10orf55, CALR, CCL22, CDCP1,
CEP120, CHRDL1, CHST11, CHST12, CITED4, CNNM4, CNOT6L, CREB3L2, CSTF2, CXCL16, DCX, DLX6, DPF1, DUSP7, ELAVL3, ENTHD1, ENTPD7, EPS15L1, ERC1, FAM234A, FASTK, FBXO40, FEM1A, FN3K, G3BP1,
GABARAPL1, GATA6, GIGYF1, GLYR1, GNL1, GPR157, GRWD1, HACE1, HAP1, HAUS3, HHIP, HOXC4, HPCAL1, ICOSLG, IDH3A, IGF1R, ILRUN, IQSEC2, ISCA1, KCNK3, KCTD15, KDM6B, KHSRP, KIAA0513, KLK10,
KMT2D, LDOC1, LENG8, LRP3, MCRIP1, MEX3A, MIMS1, MLLT1, MRE11, MRPL12, MSN, MYBL1, MYH14, NACC1, NCKAP1, NECAB3, NFAT5, NLGN2, NPTXR, NRG4, NSMCE1, ONECUT3, PABPC1L2A, PABPC1L2B, PCBP1,
PDE4A, PDZD4, PEDS1, PEDS1-UBE2V1, PER3, PHYHIP, PIM3, PIN1, PPARA, PPFIA3, PPM1L, PRP4K, PSMD11, PSME3, PTP4A1, PTPRE, RAB11B, RANBP10, RAPGEF1, RBM28, REPIN1, RNASEH2B, RPH3AL, RPL36, SAA1,
SBK1, SCD, SEMA4G, SHISA6, SLC22A23, SLC26A9, SP2, SPRED1, SUMF2, SUMO1, SYT7, TACR3, TFAP2B, TFDP1, TLE3, TM9SF1, TMPRSS5, TNFRSF10B, TNFRSF10D, TP53, TRAF3, TSEN54, TSPYL4, TUBB2A, UBE2V1,
UBE4B, UPK2, VPS37B, VPS39, VPS52, WDTC1, YWHAE, ZC3H12B, ZER1, ZMAT5, ZNF134, ZNF444, ZNF561, ZNF619, ZNF70

Weak evidence from PAR-CLIP, PMID 24398324 (8):
- CCDC88A (coiled-coil and HOOK domain protein 88A)
- FRK (fyn related Src family tyrosine kinase)
- HOXC6 (homeobox C6)
- IKBKG (inhibitor of nuclear factor kappa B kinase regulatory subunit gamma)
- PARP15 (poly(ADP-ribose) polymerase family member 15)
- PCGF3 (polycomb group ring finger 3)
- RBPJL (recombination signal binding protein for immunoglobulin kappa J region like)
- ZBTB22 (zinc finger and BTB domain containing 22)

Weak evidence from PAR-CLIP, PMID 26701625 (73):
ADGRB2 ADGRL1 AKT1S1 ARHGAP39 BCL9L BICDL1 CAPNS1 CASTOR2 CBX6 CD44 CFL1 CLU CLUH COL18A1 CSNK1D EFNA1 ELFN2 FGF19 FGFR1 HDGF HNRNPA0 HNRNPC HNRNPU HOXB6 ING4
KDM2A KMT2A LASP1 LIMK1 LNX2 LUZP1 MAP2K3 MAP2K7 MDFI MLF2 MTSS2 NCS1 NFIC NPLOC4 NUDT3 PGAP4 PLD3 POLE3 POLR2E PPP1R13L PPP2R5D PRSS8 PTPN6 REEP4 RHBDD1
RNH1 SEC61A1 SELENON SENP2 SETD1B SETD5 SIN3A SLC6A17 SLC7A5 SMC1A SPSB1 SRD5A3 SRF TFAP4 TM9SF4 TMEM54 TOR4A TPI1 TUBB UBL5 ZFP36 ZNF251 ZNF570

Weak evidence from PAR-CLIP, PMID 27292025 (13):
- BCL2L11 (BCL2 like 11)
- CRK (CRK proto-oncogene, adaptor protein)
- GPRC5B (G protein-coupled receptor class C group 5 member B)
- HCFC1 (host cell factor C1)
- IGSF8 (immunoglobulin superfamily member 8)
- MICAL2 (microtubule associated monooxygenase, calponin and LIM domain containing 2)
- MORC4 (MORC family CW-type zinc finger 4)
- PRR13 (proline rich 13)
- PSENEN (presenilin enhancer, gamma-secretase subunit)
- SFMBT2 (Scm like with four mbt domains 2)
- SIGLEC10 (sialic acid binding Ig like lectin 10)
- STX3 (syntaxin 3)
- YWHAB (tyrosine 3-monooxygenase/tryptophan 5-monooxygenase activation protein beta)
